Drug: Etofibrate (INN)
KEGG drug D07187

Properties
- Formula: C18H18ClNO5
- Exact mass: 363.0874
- Mol weight: 363.79

Efficacy
- Antihyperlipidemic, Triglyceride synthesis inhibitor, Peroxisome proliferator-activated receptor (PPAR) alpha agonist

Targets
- NR1C1 (PPARA)

Pathways of the targets
- PPAR signaling pathway (hsa03320)
- Adipocytokine signaling pathway (hsa04920)

Interactions
- Drug interaction

Class
- Hypolipidemic agent
- DG01946  Hypolipidemic agent
- DG01733  PPAR alpha agonist
- DG01547  Fibrate

Classification
- Anatomical Therapeutic Chemical (ATC) classification > C CARDIOVASCULAR SYSTEM > C10 LIPID MODIFYING AGENTS > C10A LIPID MODIFYING AGENTS, PLAIN > C10AB Fibrates > C10AB09 Etofibrate
- Drug groups > Hypolipidemic agent > DG01946  Hypolipidemic agent > DG01733  PPAR alpha agonist > DG01547  Fibrate
- Target-based classification of drugs > Nuclear receptors > Thyroid hormone like receptors > Peroxisome proliferator-activated receptor (PPAR) > NR1C1 (PPARA)

Comment
- Clofibrate derivative
- ATC code: C10AB09

Cross-references
- CAS: 31637-97-5
- PubChem: 51091525
- LigandBox: D07187
- NIKKAJI: J19.853F
